# Efna4
Organism: Mus musculus
Protein name: Ephrin-A4

Ligands in cell-cell communication lists:
1. Epha2 (Ephrin type-A receptor 2): listed by Baccin 2020, ConnectomeDB2025, OmniPath ligrecextra; most lists have ligand and receptor the other way round; inferred from the human pair; membrane ligand; curators' verdict: not expressed; PMID 15777695, 22568954, 8755474, 10607706
2. Epha4 (Ephrin type-A receptor 4): listed by Baccin 2020, ConnectomeDB2025, OmniPath ligrecextra; most lists have ligand and receptor the other way round; membrane ligand; curators' verdict: not expressed; PMID 22568954, 10366629, 19836338, 33961781
3. Epha7 (Ephrin type-A receptor 7): listed by Baccin 2020, ConnectomeDB2025, OmniPath ligrecextra; most lists have ligand and receptor the other way round; membrane ligand; curators' verdict: not expressed; PMID 22568954, 8755474
4. Epha8 (Ephrin type-A receptor 8): listed by Baccin 2020, ConnectomeDB2025, OmniPath ligrecextra; most lists have ligand and receptor the other way round; membrane ligand; curators' verdict: not expressed; PMID 22568954, 10515610
5. Epha3 (Ephrin type-A receptor 3): listed by Baccin 2020, ConnectomeDB2025; most lists have ligand and receptor the other way round; membrane ligand; curators' verdict: not expressed; PMID 22568954
6. Epha5 (Ephrin type-A receptor 5): listed by Baccin 2020, ConnectomeDB2025; most lists have ligand and receptor the other way round; inferred from the human pair; membrane ligand; curators' verdict: not expressed; PMID 22568954
7. Epha6 (Ephrin type-A receptor 6): listed by Baccin 2020, ConnectomeDB2025; most lists have ligand and receptor the other way round; membrane ligand; curators' verdict: not expressed; PMID 22568954
8. Efna5 (Ephrin-A5): listed by NicheNet v1; predicted
9. Epha1 (Ephrin type-A receptor 1): listed by ConnectomeDB2025; most lists have ligand and receptor the other way round; inferred from the human pair; PMID 22568954
10. Epha10 (Ephrin type-A receptor 10): listed by ConnectomeDB2025; inferred from the human pair; PMID 15777695
11. Ephb1 (Ephrin type-B receptor 1): listed by ConnectomeDB2025; inferred from the human pair; PMID 22568954
12. Ephb2 (Ephrin type-B receptor 2): listed by ConnectomeDB2025; PMID 22568954
13. Ephb3 (Ephrin type-B receptor 3): listed by ConnectomeDB2025; PMID 22568954
14. Ephb4 (Ephrin type-B receptor 4): listed by ConnectomeDB2025; PMID 22568954
15. Ephb6 (Ephrin type-B receptor 6): listed by ConnectomeDB2025; PMID 22568954